# C5a anaphylatoxin chemotactic receptor 2
KEGG ortholog K04171
Symbol: C5AR2, GPR77

[Functional classification]
  KEGG Orthology (KO) > Brite Hierarchies > Protein families: signaling and cellular processes > G protein-coupled receptors
  G protein-coupled receptors > Rhodopsin family > Peptide > Anaphylatoxin

[Genes in model organisms]
  Homo sapiens (human): C5AR2
  Mus musculus (house mouse): C5ar2
  Rattus norvegicus (rat): C5ar2

[Cross-references]
  GO: 0004878

[References]
  Ohno M et al. A putative chemoattractant receptor, C5L2, is expressed in granulocyte and immature dendritic cells, but not in mature dendritic cells. Mol Immunol 37:407-12 (2000) PMID:11090875
